OXSM: pathway-derived functional interactions
Reactome functional interaction network. Organism: Homo sapiens.

- OXSM is functionally linked, without direction, to [same complex, shared input] CLPP, CLPX, LONP1.